Regulator: MMP28
Type: protein
Organism: Homo sapiens
Identifier: Q9H239
Protein name: Matrix metalloproteinase-28

Targets:
MMP28 up-regulates ECM_disassembly (phenotype) (indirect). PMID 17318226
MMP28 down-regulates ECM (stimulus) (indirect). PMID 17318226